3-Ketoglutaryl-[acp] methyl ester (cpd31062) in ModelSEED biochemistry

formula C6H7O4RS, charge 0, mass 0.0; SMILES *SC(=O)CC(=O)CC(=O)OC

Synonyms: 3-Ketoglutaryl-[acyl-carrier protein] methyl ester

KEGG C20372

Formed in:
- Malonyl-acyl-carrierprotein- + Malonyl-CoA methyl ester <=> CO2 + ACP + 3-Ketoglutaryl-[acp] methyl ester (rxn40014)
Consumed in:
- NADPH + H+ + 3-Ketoglutaryl-[acp] methyl ester <=> NADP + 3-Hydroxyglutaryl-[acp] methyl ester (rxn40015)